DDX41: pathway-derived functional interactions
Reactome functional interaction network. Organism: Homo sapiens.

- DDX41 acts on [activation] IRF3, TBK1.
- DDX41 acts on [catalysis, same complex, shared input] C9ORF78, LENG1, NKAP.
- DDX41 acts on [catalysis, shared input] CWF19L2, GCFC2, TFIP11.
- DDX41 acts on and is acted on by [catalysis, same complex, shared input] DHX15.
- DDX41 acts on and is inhibited (-) by [activation, inhibition] NLRC3, TREX1.
- DDX41 is acted on by [catalysis, same complex, shared input] ACIN1, ALYREF, AQR, BCAS2, BUD31, CASC3, CCDC12, CDC40, CDC5L, CHERP, CRNKL1, CTNNBL1, CWC15, CWC22, DDX39B, DDX46, DDX5, EFTUD2, EIF4A3, FUS, GTF2F1, GTF2F2, HNRNPA1, HNRNPA2B1, HNRNPA3, HNRNPC, HNRNPD, HNRNPF, HNRNPH1, HNRNPH2, HNRNPK, HNRNPL, HNRNPM, HNRNPR, HNRNPU, HSPA8, ISY1, MAGOH, MAGOHB, MTREX, NCBP1, NCBP2, PCBP1, PCBP2, PHF5A, PLRG1, PNN, POLR2A, POLR2B, POLR2C, POLR2D, POLR2E, POLR2F, POLR2G, POLR2H, POLR2I, POLR2J, POLR2K, POLR2L, PPIE, PPIG, PPIL1, PPIL2, PPIL3, PPIL4, PPWD1, PQBP1, PRCC, PRPF19, PRPF8, PTBP1, PUF60, RBM10, RBM17, RBM22, RBM8A, RBMX, RNPS1, SAP18, SMNDC1, SNRNP200, SNRNP40, SNRPA1, SNRPB, SNRPB2, SNRPD1, SNRPD2, SNRPD3, SNRPE, SNRPF, SNRPG, SNRPN, SNW1, SRRM1, SRRM2, SRRT, SRSF1, SRSF10, SRSF11, SRSF12, SRSF2, SRSF3, SRSF4, SRSF5, SRSF6, SRSF7, SRSF8, SRSF9, SYF2, TRA2B, U2SURP, UPF3B, WBP11, XAB2, YBX1, ZNF830.
- DDX41 is acted on by [catalysis, shared input] CWC25, DHX35, DHX38, GPATCH1, NSRP1, WDR70, YJU2.
- DDX41 is functionally linked, without direction, to [catalysis, inhibition, same complex, shared input] TRIM21.
- DDX41 is functionally linked, without direction, to [same complex, shared input] CACTIN, DHX8, FAM32A, FAM50A, PRKRIP1, PRPF18, SDE2, SLU7, STEEP1.
- DDX41 is functionally linked, without direction, to [same reaction] IFI16, MRE11, PRKDC, STING1, XRCC5, XRCC6.
- DDX41 is functionally linked, without direction, to [shared input] RPS27A, UBA52, UBB, UBC.